Galactarate degradation in Escherichia coli O17:K52:H18 (strain UMN026 / ExPEC)

Class: Carbohydrate acid metabolism

Sub-pathway: D-glycerate from galactarate
Step 2 of 3: 5-keto-4-deoxy-D-glucarate aldolase, gene garL (ECUMN_3608), UniProt B7NDB2, EC 4.1.2.20
  5-dehydro-4-deoxy-D-glucarate = 2-hydroxy-3-oxopropanoate + pyruvate [RHEA:27726]
  2-dehydro-3-deoxy-D-glucarate = 2-hydroxy-3-oxopropanoate + pyruvate [RHEA:10268]
  Cofactors: Mg(2+)
  Function: Catalyzes the reversible retro-aldol cleavage of both 5-keto-4-deoxy-D-glucarate and 2-keto-3-deoxy-D-glucarate to pyruvate and tartronic semialdehyde.
  Evidence for the pathway: by sequence model
